RHEA:13721: steroid-lactonase

Enzyme classification: EC 3.1.1.37, steroid-lactonase
Equation: testololactone + H2O = testolate + H(+)
Left side:
- testololactone: CHEBI:18084; formula C19H26O3, charge 0; SMILES C[C@]12CCC(=O)C=C1CC[C@@H]1[C@@H]2CC[C@]2(C)OC(=O)CC[C@@H]12
- H2O [water]: CHEBI:15377; formula H2O, charge 0; SMILES O
Right side:
- testolate: CHEBI:58177; formula C19H27O4, charge -1; SMILES C[C@]1(O)CC[C@H]2[C@@H](CCC3=CC(=O)CC[C@@]32C)[C@@H]1CCC(=O)[O-]
- H(+) [hydron]: CHEBI:15378; formula H, charge 1; SMILES [H+]
Reaction SMILES (left to right): [H][C@@]12CCC3=CC(=O)CC[C@]3(C)[C@@]1([H])CC[C@]1(C)OC(=O)CC[C@@]21[H].[H]O[H]>>[H][C@@]12CCC3=CC(=O)CC[C@]3(C)[C@@]1([H])CC[C@](C)(O)[C@@]2([H])CCC(=O)[O-].[H+]
Status: approved, chemically balanced.
Gene Ontology function: GO:0050293 steroid-lactonase activity
Cross-references: MetaCyc STEROID-LACTONASE-RXN; KEGG R03641

Literature: PMID:14281950, PMID:14065962
